MNXR194486: reaction in the MetaNetX namespace

Reaction: a (9Z,12Z)-octadecadienoyl-containing triacyl-sn-glycerol + an N-(32-hydroxydotriacontenoyl)-sphing-4-enine = an N-(32-(9Z,12Z-octadecadienoyloxy)-dotriacontenoyl)-sphing-4-enine + a diacylglycerol
Not balanced or not checked.

The same reaction in each source database:
- Rhea 65668: an N-(32-hydroxydotriacontenoyl)-sphing-4-enine + a (9Z,12Z)-octadecadienoyl-containing triacyl-sn-glycerol = an N-(32-(9Z,12Z-octadecadienoyloxy)-dotriacontenoyl)-sphing-4-enine + a diacylglycerol
